C->U-editing enzyme APOBEC4
KEGG ortholog K18773
Symbol: APOBEC4
EC: 3.5.4.-

Functional classification:
  KEGG Orthology (KO) > Not Included in Pathway or Brite > Unclassified: metabolism > Enzymes with EC numbers

Genes in model organisms:
  Homo sapiens (human): APOBEC4
  Mus musculus (house mouse): Apobec4
  Rattus norvegicus (rat): Apobec4

References:
  Rogozin IB et al. APOBEC4, a new member of the AID/APOBEC family of polynucleotide (deoxy)cytidine deaminases predicted by computational analysis. Cell Cycle 4:1281-5 (2005) doi:10.4161/cc.4.9.1994
